Ozone (part 15 of 32)
Mus musculus, Comparative Toxicogenomics Database, MeSH D010126

- IL1R1 gene mutant form inhibits the reaction [Ozone results in increased expression of TNFRSF1A protein] (PMID 17575079)
- IL1R1 protein results in increased susceptibility to Ozone (PMID 17575079)
- [Air Pollutants results in increased abundance of [Ozone co-treated with Soot]] which results in increased expression of IL1R2 mRNA (PMID 34911549)
- [Air Pollutants results in increased abundance of Ozone] which results in decreased expression of IL1RAP mRNA (PMID 27106289)
- [Air Pollutants results in increased abundance of [Ozone co-treated with Soot]] which results in decreased expression of IL1RL1 mRNA (PMID 34911549)
- IL1RL1 protein affects the reaction [[LEP gene mutant form results in increased susceptibility to Ozone] which results in increased expression of IL5 protein] (PMID 27472835)
- IL1RL1 protein affects the reaction [[LEP gene mutant form results in increased susceptibility to Ozone] which results in increased expression of IL6 protein] (PMID 27472835)
- [Air Pollutants results in increased abundance of [Ozone co-treated with Soot]] which results in increased expression of IL1RL2 mRNA (PMID 34911549)
- [Air Pollutants results in increased abundance of Ozone] which results in increased expression of IL1RL2 mRNA (PMID 34911549)
- [Air Pollutants results in increased abundance of [Ozone co-treated with Soot]] which results in increased expression of IL1RN mRNA (PMID 34911549)
- [Air Pollutants results in increased abundance of Ozone] which results in increased expression of IL1RN mRNA (PMID 27106289, 34911549)
- IL1RN protein inhibits the reaction [Ozone results in increased expression of TNF protein] (PMID 14754758)
- IL1RN protein results in decreased susceptibility to [Ozone co-treated with Methacholine Chloride] (PMID 14754758)
- [LEP gene mutant form results in increased susceptibility to Ozone] which results in increased expression of IL2 protein (PMID 27472835)
- [Air Pollutants results in increased abundance of Ozone] which results in increased expression of IL21 mRNA (PMID 27106289)
- [MBL1 co-treated with MBL2] promotes the reaction [[Air Pollutants results in increased abundance of Ozone] which results in increased expression of IL21 mRNA] (PMID 27106289)
- [Ovalbumin co-treated with Ozone] results in increased expression of IL21 protein (PMID 34760922)
- [Air Pollutants results in increased abundance of Ozone] which results in increased expression of IL22RA2 mRNA (PMID 27106289)
- [MBL1 co-treated with MBL2] promotes the reaction [[Air Pollutants results in increased abundance of Ozone] which results in increased expression of IL22RA2 mRNA] (PMID 27106289)
- [Air Pollutants results in increased abundance of Ozone] which results in increased expression of IL23A mRNA (PMID 24823369)
- [Air Pollutants results in increased abundance of [Ozone co-treated with Soot]] which results in increased expression of IL24 mRNA (PMID 34911549)
- [Air Pollutants results in increased abundance of Ozone] which results in increased expression of IL24 mRNA (PMID 34911549)
- [Air Pollutants results in increased abundance of [Ozone co-treated with Soot]] which results in decreased expression of IL2RB mRNA (PMID 34911549)
- [Air Pollutants results in increased abundance of [Ozone co-treated with Soot]] which results in decreased expression of IL2RG mRNA (PMID 34911549)
- [Air Pollutants results in increased abundance of Ozone] which results in decreased expression of IL2RG mRNA (PMID 34911549)
- [Air Pollutants results in increased abundance of [Ozone co-treated with Soot]] which results in increased expression of IL33 mRNA (PMID 34911549)
- [Air Pollutants results in increased abundance of Ozone] which results in increased expression of IL33 mRNA (PMID 34911549)
- LEP protein affects the reaction [Ozone results in increased expression of IL33 protein] (PMID 27472835)
- [NOTCH3 gene mutant form affects the susceptibility to Ozone] which affects the expression of IL33 mRNA (PMID 25658374)
- Ozone promotes the reaction [Soot results in increased expression of IL33 mRNA] (PMID 27570198)
- Ozone promotes the reaction [Soot results in increased secretion of IL33 protein] (PMID 27570198)
- [Soot co-treated with Ozone] results in increased expression of IL33 mRNA (PMID 36303316)
- [Air Pollutants results in increased abundance of Ozone] which results in decreased expression of IL34 mRNA (PMID 34911549)
- Melatonin inhibits the reaction [Ozone promotes the reaction [Ovalbumin results in increased expression of IL4 protein]] (PMID 34146326)
- Ozone inhibits the reaction [Ovalbumin results in increased expression of IL4 protein] (PMID 29499403)
- Ozone promotes the reaction [Ovalbumin results in increased expression of IL4 protein] (PMID 34146326)
- Vitamin E inhibits the reaction [Ozone results in increased expression of IL4 protein] (PMID 30090343)
- [Air Pollutants results in increased abundance of [Ozone co-treated with Soot]] which results in increased expression of IL4RA mRNA (PMID 34911549)
- [Air Pollutants results in increased abundance of Ozone] which results in increased expression of IL4RA mRNA (PMID 34911549)
- [Air Pollutants results in increased abundance of Ozone] promotes the reaction [Ovalbumin results in increased expression of IL5 protein] (PMID 23747851)
- [Air Pollutants results in increased abundance of Ozone] which results in increased expression of IL5 mRNA (PMID 26203683, 27106289)
- alpha-Tocopherol inhibits the reaction [Ozone promotes the reaction [Ovalbumin results in increased expression of IL5 mRNA]] (PMID 29284473)
- [LEP gene mutant form results in increased susceptibility to Ozone] which results in increased expression of IL5 protein (PMID 27472835)
- Melatonin inhibits the reaction [Ozone promotes the reaction [Ovalbumin results in increased expression of IL5 protein]] (PMID 34146326)
- Ozone promotes the reaction [Ovalbumin results in increased expression of IL5 protein] (PMID 34146326)
- Vitamin E inhibits the reaction [Ozone results in increased expression of IL5 protein] (PMID 30090343)
- [Air Pollutants results in increased abundance of [Ozone co-treated with Soot]] which results in increased expression of IL6 mRNA (PMID 34911549)
- [Air Pollutants results in increased abundance of [Ozone co-treated with Soot]] which results in increased expression of IL6 protein (PMID 34911549)
- [Air Pollutants results in increased abundance of Ozone] which affects the expression of IL6 protein (PMID 22066571)
- [Air Pollutants results in increased abundance of Ozone] which results in increased expression of IL6 mRNA (PMID 26203683, 27106289, 34911549)
- [Air Pollutants results in increased abundance of Ozone] which results in increased expression of IL6 protein (PMID 22474022, 23019345, 25010831)
- alpha-Tocopherol inhibits the reaction [Ozone promotes the reaction [Ovalbumin results in increased expression of IL6 protein]] (PMID 29284473)
- Budesonide inhibits the reaction [Ozone results in increased expression of IL6 protein] (PMID 28279894)
- Docosahexaenoic Acids metabolite inhibits the reaction [Ozone results in increased expression of IL6 mRNA] (PMID 29471542)
- IL6 gene mutant form inhibits the reaction [Ozone results in increased expression of TNFRSF1A protein] (PMID 15516495)
- IL6 gene mutant form inhibits the reaction [Ozone results in increased expression of TNFRSF1B protein] (PMID 15516495)
- IL6 promotes the reaction [[Air Pollutants results in increased abundance of Ozone] which results in increased expression of SAA3 mRNA] (PMID 24381131)
- IL6 protein results in increased susceptibility to Ozone (PMID 15516495)
- indole-5-carboxamide inhibits the reaction [Ozone results in increased expression of IL6 mRNA] (PMID 18926814)
- LEP gene mutant form promotes the reaction [Ozone results in increased expression of IL6 protein] (PMID 12794034)
- [LEP gene mutant form results in increased susceptibility to Ozone] which results in increased expression of IL6 protein (PMID 27472835)
- LEPR gene mutant form promotes the reaction [Ozone results in increased expression of IL6 protein] (PMID 16373670)
- MYD88 gene mutant form inhibits the reaction [Ozone results in increased expression of IL6 mRNA] (PMID 17626835)
- MYD88 gene mutant form inhibits the reaction [Ozone results in increased expression of IL6 protein] (PMID 17626835)
- [NOTCH3 gene mutant form affects the susceptibility to Ozone] which affects the expression of IL6 mRNA (PMID 25658374)
- NR1H3 gene mutant form promotes the reaction [Ozone results in increased expression of and results in increased secretion of IL6 protein] (PMID 27703007)
- NR1H3 gene mutant form promotes the reaction [Ozone results in increased expression of IL6 mRNA] (PMID 27703007)
- [Ovalbumin co-treated with Ozone] results in increased expression of IL6 protein (PMID 34760922)
- [Ozone co-treated with Acetaminophen] results in increased expression of IL6 protein (PMID 20123758)
- Ozone inhibits the reaction [Acetaminophen results in increased expression of IL6 mRNA] (PMID 20123758)
- Ozone inhibits the reaction [[[Industrial Waste results in increased abundance of Water Pollutants] which co-treated with naphthenic acid] results in decreased expression of IL6 mRNA] (PMID 21940034)
- Ozone promotes the reaction [Ovalbumin results in increased expression of IL6 protein] (PMID 29284473)
- Ozone promotes the reaction [Soot results in increased expression of IL6 mRNA] (PMID 27570198)
- Ozone promotes the reaction [Soot results in increased secretion of IL6 protein] (PMID 27570198)
- Ozone results in increased expression of and results in increased secretion of IL6 protein (PMID 27703007)
- PRDX1 promotes the reaction [[Air Pollutants results in increased abundance of Ozone] which results in increased expression of IL6 protein] (PMID 23019345)
- Progesterone promotes the reaction [Budesonide inhibits the reaction [Ozone results in increased expression of IL6 protein]] (PMID 28279894)
- pyrazolanthrone promotes the reaction [Ozone results in increased expression of IL6 mRNA] (PMID 17460151)
- SB 239063 inhibits the reaction [Ozone promotes the reaction [Ovalbumin results in increased expression of IL6 protein]] (PMID 29284473)
- SCGB1A1 protein affects the reaction [Ozone results in increased expression of IL6 mRNA] (PMID 9700096)
- [SFTPA2 protein co-treated with Ozone] results in decreased expression of IL6 mRNA (PMID 29202868)
- [SFTPA2 protein co-treated with Ozone] results in increased expression of IL6 protein (PMID 29202868)
- [SFTPD protein results in decreased susceptibility to Ozone] which affects the secretion of IL6 protein (PMID 36376488)
- SOD3 protein inhibits the reaction [Ozone results in increased expression of IL6 protein] (PMID 11999998)
- sodium bisulfide inhibits the reaction [[Air Pollutants results in increased abundance of Ozone] which results in increased expression of IL6 protein] (PMID 25010831)
- [Soot co-treated with Ozone] results in increased expression of IL6 mRNA (PMID 36303316)
- [[TCRD protein affects the susceptibility to Dietary Fats] which affects the susceptibility to Ozone] which affects the expression of IL6 protein (PMID 27472835)
- TLR2 gene mutant form inhibits the reaction [Ozone results in increased expression of IL6 mRNA] (PMID 17626835)
- TLR2 gene mutant form inhibits the reaction [Ozone results in increased expression of IL6 protein] (PMID 17626835)
- TLR4 gene mutant form inhibits the reaction [Ozone results in increased expression of IL6 protein] (PMID 17626835)
- TNFRSF1A affects the reaction [[Air Pollutants results in increased abundance of Ozone] which affects the expression of IL6 protein] (PMID 22066571)
- [Air Pollutants results in increased abundance of [Ozone co-treated with Soot]] which results in decreased expression of IL7R mRNA (PMID 34911549)
- [LEP gene mutant form results in increased susceptibility to Ozone] which results in increased expression of IL9 protein (PMID 27472835)
- [Air Pollutants results in increased abundance of [Ozone co-treated with Soot]] which results in increased expression of IMPA2 mRNA (PMID 34911549)
- [Air Pollutants results in increased abundance of [Ozone co-treated with Soot]] which results in decreased expression of IMPACT mRNA (PMID 34911549)
- [Air Pollutants results in increased abundance of [Ozone co-treated with Soot]] which results in decreased expression of IMPDH1 mRNA (PMID 34911549)
- [Air Pollutants results in increased abundance of Ozone] which results in decreased expression of IMPDH1 mRNA (PMID 34911549)
- [Air Pollutants results in increased abundance of [Ozone co-treated with Soot]] which results in decreased expression of INAFM1 mRNA (PMID 34911549)
- [Air Pollutants results in increased abundance of Ozone] which results in decreased expression of INAFM1 mRNA (PMID 34911549)
- [Air Pollutants results in increased abundance of [Ozone co-treated with Soot]] which results in increased expression of INAVA mRNA (PMID 34911549)
- [Air Pollutants results in increased abundance of Ozone] which results in increased expression of INAVA mRNA (PMID 34911549)
- [Air Pollutants results in increased abundance of [Ozone co-treated with Soot]] which results in increased expression of INCENP mRNA (PMID 34911549)
- [Air Pollutants results in increased abundance of Ozone] which results in increased expression of INCENP mRNA (PMID 34911549)
- [Air Pollutants results in increased abundance of Ozone] which results in increased expression of INF2 mRNA (PMID 34911549)
- [Air Pollutants results in increased abundance of [Ozone co-treated with Soot]] which results in increased expression of INHBA mRNA (PMID 34911549)
- [Air Pollutants results in increased abundance of [Ozone co-treated with Soot]] which results in decreased expression of INKA1 mRNA (PMID 34911549)
- [Air Pollutants results in increased abundance of [Ozone co-treated with Soot]] which results in decreased expression of INMT mRNA (PMID 34911549)
- [Air Pollutants results in increased abundance of Ozone] which results in decreased expression of INMT mRNA (PMID 34911549)
- [Air Pollutants results in increased abundance of [Ozone co-treated with Soot]] which results in increased expression of INO80B mRNA (PMID 34911549)
- [Air Pollutants results in increased abundance of [Ozone co-treated with Soot]] which results in decreased expression of INPP4A mRNA (PMID 34911549)
- [Air Pollutants results in increased abundance of [Ozone co-treated with Soot]] which results in decreased expression of INPP5A mRNA (PMID 34911549)
- [Air Pollutants results in increased abundance of [Ozone co-treated with Soot]] which results in decreased expression of INPP5D mRNA (PMID 34911549)
- [Air Pollutants results in increased abundance of [Ozone co-treated with Soot]] which results in decreased expression of INPP5K mRNA (PMID 34911549)
- Ozone promotes the reaction [INS1 protein results in decreased abundance of Glucose] (PMID 33253011)
- [Air Pollutants results in increased abundance of Ozone] which results in decreased expression of INSC mRNA (PMID 27106289)
- [Air Pollutants results in increased abundance of [Ozone co-treated with Soot]] which results in increased expression of INTS2 mRNA (PMID 34911549)
- [Air Pollutants results in increased abundance of Ozone] which results in decreased expression of INTS6 mRNA (PMID 27106289)
- [Air Pollutants results in increased abundance of [Ozone co-treated with Soot]] which results in decreased expression of IP6K1 mRNA (PMID 34911549)
- [Air Pollutants results in increased abundance of [Ozone co-treated with Soot]] which results in decreased expression of IP6K3 mRNA (PMID 34911549)
- [Air Pollutants results in increased abundance of [Ozone co-treated with Soot]] which results in decreased expression of IPCEF1 mRNA (PMID 34911549)
- [Air Pollutants results in increased abundance of [Ozone co-treated with Soot]] which results in increased expression of IPO4 mRNA (PMID 34911549)
- [Air Pollutants results in increased abundance of Ozone] which results in increased expression of IQCF3 mRNA (PMID 27106289)
- [Air Pollutants results in increased abundance of [Ozone co-treated with Soot]] which results in increased expression of IQCH mRNA (PMID 34911549)
- [Air Pollutants results in increased abundance of Ozone] which results in decreased expression of IQCH mRNA (PMID 27106289)
- [Air Pollutants results in increased abundance of [Ozone co-treated with Soot]] which results in increased expression of IQCK mRNA (PMID 34911549)
- [Air Pollutants results in increased abundance of [Ozone co-treated with Soot]] which results in increased expression of IQGAP2 mRNA (PMID 34911549)
- [Air Pollutants results in increased abundance of [Ozone co-treated with Soot]] which results in increased expression of IQGAP3 mRNA (PMID 34911549)
- [Air Pollutants results in increased abundance of Ozone] which results in increased expression of IQGAP3 mRNA (PMID 27106289, 34911549)
- [NOTCH3 gene mutant form affects the susceptibility to Ozone] which affects the expression of IQGAP3 mRNA (PMID 25658374)
- [Air Pollutants results in increased abundance of [Ozone co-treated with Soot]] which results in decreased expression of IQSEC2 mRNA (PMID 34911549)
- [Air Pollutants results in increased abundance of [Ozone co-treated with Soot]] which results in increased expression of IQUB mRNA (PMID 34911549)
- [Air Pollutants results in increased abundance of [Ozone co-treated with Soot]] which results in decreased expression of IRAG2 mRNA (PMID 34911549)
- [Air Pollutants results in increased abundance of Ozone] which results in decreased expression of IRAG2 mRNA (PMID 34911549)
- [Air Pollutants results in increased abundance of [Ozone co-treated with Soot]] which results in increased expression of IRAK1BP1 mRNA (PMID 34911549)
- [Air Pollutants results in increased abundance of [Ozone co-treated with Soot]] which results in decreased expression of IRF2 mRNA (PMID 34911549)
- [Air Pollutants results in increased abundance of [Ozone co-treated with Soot]] which results in decreased expression of IRF2BP2 mRNA (PMID 34911549)
- [Air Pollutants results in increased abundance of Ozone] which results in decreased expression of IRF2BP2 mRNA (PMID 34911549)
- [Air Pollutants results in increased abundance of [Ozone co-treated with Soot]] which results in decreased expression of IRF4 mRNA (PMID 34911549)
- [MBL1 co-treated with MBL2] promotes the reaction [[Air Pollutants results in increased abundance of Ozone] which results in increased expression of IRF4 mRNA] (PMID 27106289)
- [Air Pollutants results in increased abundance of Ozone] which results in decreased expression of IRF5 mRNA (PMID 34911549)
- [Air Pollutants results in increased abundance of Ozone] which results in decreased expression of IRF7 mRNA (PMID 34911549)
- [Air Pollutants results in increased abundance of [Ozone co-treated with Soot]] which results in decreased expression of IRF8 mRNA (PMID 34911549)
- [Air Pollutants results in increased abundance of [Ozone co-treated with Soot]] which results in decreased expression of IRGM2 mRNA (PMID 34911549)
- [Air Pollutants results in increased abundance of Ozone] which results in increased expression of IRGQ mRNA (PMID 27106289)
- [Air Pollutants results in increased abundance of [Ozone co-treated with Soot]] which results in increased expression of ISCA2 mRNA (PMID 34911549)
- [Air Pollutants results in increased abundance of Ozone] which results in decreased expression of ISG15 mRNA (PMID 34911549)
- [Air Pollutants results in increased abundance of Ozone] which results in decreased expression of ISG20 mRNA (PMID 34911549)
- [Air Pollutants results in increased abundance of [Ozone co-treated with Soot]] which results in decreased expression of ISM1 mRNA (PMID 34911549)
- [Air Pollutants results in increased abundance of [Ozone co-treated with Soot]] which results in increased expression of ISOC2B mRNA (PMID 34911549)
- [Air Pollutants results in increased abundance of [Ozone co-treated with Soot]] which results in increased expression of ISYNA1 mRNA (PMID 34911549)
- [Air Pollutants results in increased abundance of Ozone] which results in increased expression of ISYNA1 mRNA (PMID 34911549)
- [Air Pollutants results in increased abundance of [Ozone co-treated with Soot]] which results in decreased expression of ITGA1 mRNA (PMID 34911549)
- [Air Pollutants results in increased abundance of Ozone] which results in decreased expression of ITGA1 mRNA (PMID 34911549)
- [Air Pollutants results in increased abundance of [Ozone co-treated with Soot]] which results in decreased expression of ITGA4 mRNA (PMID 34911549)
- [Air Pollutants results in increased abundance of Ozone] which results in decreased expression of ITGA4 mRNA (PMID 27106289)
- [Air Pollutants results in increased abundance of Ozone] which results in decreased expression of ITGA6 mRNA (PMID 27106289)
- [Air Pollutants results in increased abundance of Ozone] which results in increased expression of ITGA7 mRNA (PMID 34911549)
- [Air Pollutants results in increased abundance of [Ozone co-treated with Soot]] which results in decreased expression of ITGA8 mRNA (PMID 34911549)
- [Air Pollutants results in increased abundance of [Ozone co-treated with Soot]] which results in decreased expression of ITGAL mRNA (PMID 34911549)
- [Air Pollutants results in increased abundance of [Ozone co-treated with Soot]] which results in decreased expression of ITGAM mRNA (PMID 34911549)
- [Air Pollutants results in increased abundance of Ozone] which results in increased expression of ITGAX mRNA (PMID 34911549)
- [Air Pollutants results in increased abundance of [Ozone co-treated with Soot]] which results in increased expression of ITGB2 mRNA (PMID 34911549)
- [Air Pollutants results in increased abundance of Ozone] which results in increased expression of ITGB2 mRNA (PMID 34911549)
- [Air Pollutants results in increased abundance of [Ozone co-treated with Soot]] which results in decreased expression of ITGB5 mRNA (PMID 34911549)
- [Air Pollutants results in increased abundance of [Ozone co-treated with Soot]] which results in increased expression of ITGB6 mRNA (PMID 34911549)
- [Air Pollutants results in increased abundance of Ozone] which results in increased expression of ITGB6 mRNA (PMID 34911549)
- [Air Pollutants results in increased abundance of [Ozone co-treated with Soot]] which results in decreased expression of ITGB7 mRNA (PMID 34911549)
- [Air Pollutants results in increased abundance of Ozone] which results in decreased expression of ITGB7 mRNA (PMID 34911549)
- [Air Pollutants results in increased abundance of [Ozone co-treated with Soot]] which results in increased expression of ITIH2 mRNA (PMID 34911549)
- [Air Pollutants results in increased abundance of Ozone] which results in increased expression of ITIH2 mRNA (PMID 34911549)
- [Air Pollutants results in increased abundance of [Ozone co-treated with Soot]] which results in increased expression of ITIH4 mRNA (PMID 34911549)
- [Air Pollutants results in increased abundance of Ozone] which results in increased expression of ITIH4 mRNA (PMID 34911549)
- [Air Pollutants results in increased abundance of [Ozone co-treated with Soot]] which results in decreased expression of ITIH5 mRNA (PMID 34911549)
- [Air Pollutants results in increased abundance of Ozone] which results in decreased expression of ITIH5 mRNA (PMID 34911549)
- [Air Pollutants results in increased abundance of [Ozone co-treated with Soot]] which results in decreased expression of ITK mRNA (PMID 34911549)
- [Air Pollutants results in increased abundance of Ozone] which results in decreased expression of ITK mRNA (PMID 34911549)
- [Air Pollutants results in increased abundance of Ozone] which results in increased expression of ITM2A mRNA (PMID 34911549)
- [Air Pollutants results in increased abundance of Ozone] which results in decreased expression of ITM2B mRNA (PMID 34911549)
- [Air Pollutants results in increased abundance of [Ozone co-treated with Soot]] which results in decreased expression of ITPKB mRNA (PMID 34911549)
- [Air Pollutants results in increased abundance of [Ozone co-treated with Soot]] which results in decreased expression of ITPR2 mRNA (PMID 34911549)
- [Air Pollutants results in increased abundance of Ozone] which results in decreased expression of ITPR2 mRNA (PMID 34911549)
- [Air Pollutants results in increased abundance of [Ozone co-treated with Soot]] which results in decreased expression of ITPRIPL1 mRNA (PMID 34911549)
- [Air Pollutants results in increased abundance of [Ozone co-treated with Soot]] which results in decreased expression of IVD mRNA (PMID 34911549)
- [Air Pollutants results in increased abundance of Ozone] which results in decreased expression of IZUMO4 mRNA (PMID 27106289)
- [Air Pollutants results in increased abundance of [Ozone co-treated with Soot]] which results in decreased expression of JADE1 mRNA (PMID 34911549)
- [Air Pollutants results in increased abundance of Ozone] which results in decreased expression of JADE1 mRNA (PMID 34911549)
- [Air Pollutants results in increased abundance of [Ozone co-treated with Soot]] which results in decreased expression of JADE2 mRNA (PMID 34911549)
- [Air Pollutants results in increased abundance of [Ozone co-treated with Soot]] which results in decreased expression of JAG2 mRNA (PMID 34911549)
- [Air Pollutants results in increased abundance of Ozone] which results in increased expression of JAK2 mRNA (PMID 27106289)
- Ozone results in increased expression of and results in increased phosphorylation of JAK2 protein (PMID 26949510)
- [Air Pollutants results in increased abundance of [Ozone co-treated with Soot]] which results in decreased expression of JAM2 mRNA (PMID 34911549)
- [Air Pollutants results in increased abundance of [Ozone co-treated with Soot]] which results in decreased expression of JAML mRNA (PMID 34911549)
- [Air Pollutants results in increased abundance of [Ozone co-treated with Soot]] which results in decreased expression of JCAD mRNA (PMID 34911549)
- [Air Pollutants results in increased abundance of Ozone] which results in decreased expression of JCHAIN mRNA (PMID 34911549)
- [Air Pollutants results in increased abundance of [Ozone co-treated with Soot]] which results in increased expression of JHY mRNA (PMID 34911549)
- [Air Pollutants results in increased abundance of [Ozone co-treated with Soot]] which results in increased expression of JMJD7 mRNA (PMID 34911549)
- [Air Pollutants results in increased abundance of Ozone] which results in increased expression of JMJD7 mRNA (PMID 34911549)
- [Air Pollutants results in increased abundance of Ozone] which results in decreased expression of JPH2 mRNA (PMID 34911549)
- [Air Pollutants results in increased abundance of [Ozone co-treated with Soot]] which results in increased expression of JPT2 mRNA (PMID 34911549)
- [Air Pollutants results in increased abundance of Ozone] which results in increased expression of JPT2 mRNA (PMID 34911549)
- [Air Pollutants results in increased abundance of Ozone] which results in decreased expression of JUN mRNA (PMID 34911549)
- [Lipopolysaccharides co-treated with Ozone] results in increased expression of JUN mRNA (PMID 16864405)
- pyrazolanthrone inhibits the reaction [Ozone results in increased phosphorylation of JUN protein] (PMID 17460151)
- [Air Pollutants results in increased abundance of [Ozone co-treated with Soot]] which results in increased expression of JUNB mRNA (PMID 34911549)
- [Air Pollutants results in increased abundance of Ozone] which results in decreased expression of JUND mRNA (PMID 34911549)
- [Air Pollutants results in increased abundance of [Ozone co-treated with Soot]] which results in decreased expression of KANK3 mRNA (PMID 34911549)
- [Air Pollutants results in increased abundance of Ozone] which results in decreased expression of KANK3 mRNA (PMID 34911549)
- [Air Pollutants results in increased abundance of [Ozone co-treated with Soot]] which results in decreased expression of KANK4 mRNA (PMID 34911549)
- [Air Pollutants results in increased abundance of [Ozone co-treated with Soot]] which results in decreased expression of KANSL2 mRNA (PMID 34911549)
- [Air Pollutants results in increased abundance of Ozone] which results in decreased expression of KAT2B mRNA (PMID 27106289)
- [Air Pollutants results in increased abundance of [Ozone co-treated with Soot]] which results in decreased expression of KAT6B mRNA (PMID 34911549)
- [Air Pollutants results in increased abundance of [Ozone co-treated with Soot]] which results in increased expression of KATNAL1 mRNA (PMID 34911549)
- [Air Pollutants results in increased abundance of Ozone] which results in decreased expression of KATNAL1 mRNA (PMID 27106289)
- [Air Pollutants results in increased abundance of [Ozone co-treated with Soot]] which results in increased expression of KATNAL2 mRNA (PMID 34911549)
- [Air Pollutants results in increased abundance of Ozone] which results in increased expression of KATNAL2 mRNA (PMID 34911549)
- [Air Pollutants results in increased abundance of [Ozone co-treated with Soot]] which results in increased expression of KATNB1 mRNA (PMID 34911549)
- [Air Pollutants results in increased abundance of [Ozone co-treated with Soot]] which results in increased expression of KBTBD6 mRNA (PMID 34911549)
- [Air Pollutants results in increased abundance of [Ozone co-treated with Soot]] which results in decreased expression of KCNA2 mRNA (PMID 34911549)
- [Air Pollutants results in increased abundance of Ozone] which results in decreased expression of KCNA2 mRNA (PMID 34911549)
- [Air Pollutants results in increased abundance of [Ozone co-treated with Soot]] which results in decreased expression of KCNAB2 mRNA (PMID 34911549)
- [Air Pollutants results in increased abundance of [Ozone co-treated with Soot]] which results in increased expression of KCNB1 mRNA (PMID 34911549)
